Curated chemical-gene interactions, Comparative Toxicogenomics Database
Organism: Rattus norvegicus

The compound results in decreased secretion of protein:
- Crh (PMID 3031743)

Interactions in context:
- AGT protein results in increased abundance of the compound (PMID 33872574)
- IL1RN protein inhibits the reaction [AGT protein results in increased abundance of the compound] (PMID 33872574)
- adinazolam inhibits the reaction [CRF protein results in increased secretion of the compound] (PMID 1480515)
- CRF protein results in increased secretion of the compound (PMID 1480515)
- the compound inhibits the reaction [Nitroprusside results in increased secretion of CRH protein] (PMID 3031743)
- Naltrexone inhibits the reaction [the compound results in decreased secretion of CRH protein] (PMID 3031743)

Compound: beta-Endorphin (MeSH D001615)
